A KEGG ortholog group

## Reactions catalysed
L-Methionine + 2-Oxo acid <=> 4-Methylthio-2-oxobutanoic acid + L-Amino acid (R08618)

## Functional classification
KEGG Orthology (KO) > Brite Hierarchies > Protein families: metabolism > Amino acid related enzymes
Enzymes > 2. Transferases > 2.6  Transferring nitrogenous groups > 2.6.1  Transaminases > 2.6.1.88  this ortholog
Amino acid related enzymes > Aminotransferase (transaminase) > Class I

The ortholog described above: methionine transaminase
KEGG ortholog K14287
Symbol: ybdL
EC: 2.6.1.88

## Genes in model organisms
Escherichia coli K-12 MG1655: ybdL
Pseudomonas aeruginosa PAO1: PA3798

## Cross-references
COG: COG0436
GO: 0010326

## References
Dolzan M et al. Crystal structure and reactivity of YbdL from Escherichia coli identify a methionine aminotransferase function. FEBS Lett 571:141-6 (2004) PMID:15280032
